Ortholog: TATA element modulatory factor
KEGG ortholog K20286
Symbol: TMF1

[Functional classification]
- KEGG Orthology (KO) > Brite Hierarchies > Protein families: genetic information processing > Membrane trafficking
- Membrane trafficking > Endosome - Golgi transport > Rab GTPases and associated proteins > Rab associated proteins

[Genes in model organisms]
- Homo sapiens (human): TMF1
- Mus musculus (house mouse): Tmf1
- Drosophila melanogaster (fruit fly): Tmf
- Saccharomyces cerevisiae (budding yeast): SGM1
- Arabidopsis thaliana (thale cress): GC5
- Rattus norvegicus (rat): Tmf1
- Danio rerio (zebrafish): tmf1
- Oryza sativa japonica (Japanese rice): 4339592

[References]
- Yamane J et al. Functional involvement of TMF/ARA160 in Rab6-dependent retrograde membrane traffic. Exp Cell Res 313:3472-85 (2007) doi:10.1016/j.yexcr.2007.07.010
- Garcia JA et al. Cloning and chromosomal mapping of a human immunodeficiency virus 1 "TATA" element modulatory factor. Proc Natl Acad Sci U S A 89:9372-6 (1992) PMID:1409643
